Ankrah2021 - Genome scale metabolic model of Drosophila gut microbe Acetobacter pomorum (BioModels MODEL2002040003): Propanoate metabolism
Organism: Acetobacter pomorum
4 reactions and 4 genes.

1. Propionate kinase, EC 2.7.2.1
   ATP + Propionate (n-C3:0) <=> ADP + Propanoyl phosphate  (cytoplasm)
   Genes: ApDm4_0152

2. Phosphate acetyltransferase, EC 2.3.1.8
   Phosphate + Propanoyl-CoA => Coenzyme A + Propanoyl phosphate  (cytoplasm)
   Genes: ApDm4_0153

3. 2-methylcitrate synthase, EC 2.3.3.5
   H2O + Oxaloacetate + Propanoyl-CoA => 2-Methylcitrate + Coenzyme A + H+  (cytoplasm)
   Genes: ApDm4_1543

4. Methylisocitrate lyase, EC 4.1.3.30
   methylisocitrate <=> Pyruvate + Succinate  (cytoplasm)
   Genes: ApDm4_1544